N-(2-thiolethyl)-2-(2-(N'-(2,6-dichlorophenyl)amino) phenyl)acetamide
Rattus norvegicus, Comparative Toxicogenomics Database, MeSH C472071

N-(2-thiolethyl)-2-(2-(N'-(2,6-dichlorophenyl)amino) phenyl)acetamide affects the expression of protein:
- Tnf (PMID 12195823)

Effects on cell and tissue processes:
- N-(2-thiolethyl)-2-(2-(N'-(2,6-dichlorophenyl)amino) phenyl)acetamide results in decreased membrane lipid catabolic process, in Liver (PMID 12195823)
- N-(2-thiolethyl)-2-(2-(N'-(2,6-dichlorophenyl)amino) phenyl)acetamide results in decreased membrane lipid catabolic process, in Brain (PMID 12195823)
